SLP-76–dependent signaling pathways in NK cells stimulated through ITAM-bearing receptors
Murine natural killer immunoreceptors use distinct proximal signaling complexes to direct cell function. Rebecca M. May, et al. Blood. 2013 Apr 18;121(16):3135-3146. PMC3630829, Figure 7

SLP-76–dependent signaling pathways in NK cells stimulated through ITAM-bearing receptors. SLP-76 is recruited to the plasma membrane by LAT1/LAT2 indirectly through Gads in the canonical signaling pathway. In addition, the SH2 domain of SLP-76 is necessary for recruitment via ADAP to the plasma membrane through an unknown mechanism. The strength of downstream signals generated by the LAT family-dependent or ADAP-dependent SLP-76 pathway alone is sufficient for phosphorylation of AKT and ERK and for NK cell proliferation. However, both pathways are necessary for optimal IFN-γ production and cytotoxicity. Although depicted in the figure, note only LAT1, not LAT2, cooperatively binds PLC with SLP-76.

Possible Homo sapiens genes, matched automatically to the figure's text: GRAP2, PLCG1, AKT2, MAPK1, LAT2, PLCG2, TYROBP, MAPK3, LCP2, AKT3, FYB1, IFNG, AKT1
